MNXR189313: Acetyl Coenzyme A C-Acyltransferase

Reaction: (5Z)-tetradecenoyl-CoA (MNXM1101197) + acetyl-CoA (MNXM1104266) = 3-oxo-(7Z-hexadecenoyl)-CoA (MNXM1101995) + CoA (MNXM727276)
Mass and charge balanced.
EC numbers: 2.3.1.16 (acetyl-CoA C-acyltransferase)

The same reaction in each source database:
- BiGG HMR_3233 (Acetyl Coenzyme A C-Acyltransferase): Acetyl-CoA + 5Z-Tetradecenoyl Coenzyme A = Coenzyme A + 3-Oxo-7-Hexadecenoyl Coenzyme A
- BiGG HMR_3349 (Acetyl Coenzyme A C-Acyltransferase): Acetyl-CoA + 5Z-Tetradecenoyl Coenzyme A = Coenzyme A + 3-Oxo-7-Hexadecenoyl Coenzyme A
- MetaCyc RXN-17782: (5Z)-tetradecenoyl-CoA + acetyl-CoA <= 3-oxo-(7Z)-hexadecenoyl-CoA + coenzyme A
- Rhea 47444: 3-oxo-(7Z-hexadecenoyl)-CoA + CoA = (5Z)-tetradecenoyl-CoA + acetyl-CoA
- ModelSEED rxn45305: Acetyl-CoA + (5Z)-tetradec-5-enoyl-CoA = CoA + 3-oxo-(7Z)-hexadecenoyl-CoA
- VMH HMR_3233: Coenzyme A + 3-Oxo-7-Hexadecenoyl Coenzyme A => Acetyl-CoA + 5Z-tetradecenoyl-CoA
- VMH HMR_3349: Coenzyme A + 3-Oxo-7-Hexadecenoyl Coenzyme A => Acetyl-CoA + 5Z-tetradecenoyl-CoA
